CETN2 (centrin, EF-hand protein, 2)
Signalling relations curated in SPIKE. Organism: Homo sapiens.

Member of: XPC-HRAD23B (complex)
Interacts with: XPC (IP) [PMID 11279143]; SFI1 (IP) [PMID 14504268, 16189514]; CCP110 (IP) [PMID 16760425]; RAD23B (IP) [PMID 11279143, 16713569]